1,4-dihydroxy-2-naphthoate biosynthesis in Salmonella schwarzengrund (strain CVM19633)

Class: Quinol/quinone metabolism

Sub-pathway: 1,4-dihydroxy-2-naphthoate from chorismate
Step 2 of 7: 2-succinyl-5-enolpyruvyl-6-hydroxy-3-cyclohexene-1-carboxylate synthase, gene menD (SeSA_A2537), UniProt B4TPJ2, EC 2.2.1.9
  isochorismate + 2-oxoglutarate + H(+) = 5-enolpyruvoyl-6-hydroxy-2-succinyl-cyclohex-3-ene-1-carboxylate + CO2 [RHEA:25593]
  Cofactors: Mg(2+), Mn(2+), thiamine diphosphate
  Evidence for the pathway: by sequence model
Step 3 of 7: 2-succinyl-6-hydroxy-2,4-cyclohexadiene-1-carboxylate synthase, gene menH (SeSA_A2536), UniProt B4TPJ1, EC 4.2.99.20
  5-enolpyruvoyl-6-hydroxy-2-succinyl-cyclohex-3-ene-1-carboxylate = (1R,6R)-6-hydroxy-2-succinyl-cyclohexa-2,4-diene-1-carboxylate + pyruvate [RHEA:25597]
  Function: Catalyzes a proton abstraction reaction that results in 2,5-elimination of pyruvate from 2-succinyl-5-enolpyruvyl-6-hydroxy-3-cyclohexene-1-carboxylate (SEPHCHC) and the formation of 2-succinyl-6-hydroxy-2,4-cyclohexadiene-1-carboxylate (SHCHC).
  Evidence for the pathway: by sequence model
Step 4 of 7: o-succinylbenzoate synthase, gene menC (SeSA_A2534), UniProt B4TPI9, EC 4.2.1.113
  (1R,6R)-6-hydroxy-2-succinyl-cyclohexa-2,4-diene-1-carboxylate = 2-succinylbenzoate + H2O [RHEA:10196]
  Cofactors: a divalent metal cation
  Evidence for the pathway: by sequence model
